# C1ql4
Organism: Mus musculus
Protein name: Complement C1q-like protein 4

Receptors in cell-cell communication lists:
1. Adgrb3 (Adhesion G protein-coupled receptor B3): listed by CellChatDB v2, ConnectomeDB2025, OmniPath ligrecextra; ADGRB signalling; cell-cell contact; inferred from the human pair; PMID 31462748, 21262840, 28968187